Organism: Aeropyrum pernix (strain ATCC 700893 / DSM 11879 / JCM 9820 / NBRC 100138 / K1)

Sub-pathway: L-lysine from L-alpha-aminoadipate (Thermus route)
Step 2 of 5: Putative [LysW]-aminoadipate/[LysW]-glutamate kinase, gene lysZ (APE_1461.1), UniProt Q9YBY9, EC 2.7.2.17, 2.7.2.19
  [amino-group carrier protein]-C-terminal-N-(1,4-dicarboxybutan-1-yl)-L-glutamine + ATP = [amino-group carrier protein]-C-terminal-N-(1-carboxy-5-phosphooxy-5-oxopentan-1-yl)-L-glutamine + ADP [RHEA:41944]
  [amino-group carrier protein]-C-terminal-gamma-(L-glutamyl)-L-glutamate + ATP = [amino-group carrier protein]-C-terminal-gamma-(5-phospho-L-glutamyl)-L-glutamate + ADP [RHEA:52632]
  Location: Cytoplasm
  Evidence for the pathway: by sequence model
Step 3 of 5: Putative [LysW]-L-2-aminoadipate/[LysW]-L-glutamate phosphate reductase, gene lysY (APE_1462), UniProt Q9YBY8, EC 1.2.1.103, 1.2.1.106
  [amino-group carrier protein]-C-terminal-N-(1-carboxy-5-oxopentan-1-yl)-L-glutamine + phosphate + NADP(+) = [amino-group carrier protein]-C-terminal-N-(1-carboxy-5-phosphooxy-5-oxopentan-1-yl)-L-glutamine + NADPH + H(+) [RHEA:41948]
  [amino-group carrier protein]-C-terminal-gamma-(L-glutamyl-5-semialdehyde)-L-glutamate + phosphate + NADP(+) = [amino-group carrier protein]-C-terminal-gamma-(5-phospho-L-glutamyl)-L-glutamate + NADPH + H(+) [RHEA:52668]
  Location: Cytoplasm
  Function: Involved in both the arginine and lysine biosynthetic pathways.
  Evidence for the pathway: by sequence model
Step 4 of 5: Putative [LysW]-aminoadipate semialdehyde/glutamate semialdehyde transaminase, gene lysJ (APE_1464), UniProt Q9YBY6, EC 2.6.1.118, 2.6.1.124
  [amino-group carrier protein]-C-terminal-gamma-(L-lysyl)-L-glutamate + 2-oxoglutarate = [amino-group carrier protein]-C-terminal-N-(1-carboxy-5-oxopentan-1-yl)-L-glutamine + L-glutamate [RHEA:41952]
  [amino-group carrier protein]-C-terminal-gamma-(L-ornithyl)-L-glutamate + 2-oxoglutarate = [amino-group carrier protein]-C-terminal-gamma-(L-glutamyl-5-semialdehyde)-L-glutamate + L-glutamate [RHEA:52672]
  Cofactors: pyridoxal 5'-phosphate
  Location: Cytoplasm
  Function: Involved in both the arginine and lysine biosynthetic pathways.
  Evidence for the pathway: by sequence model
Step 5 of 5: Putative [LysW]-lysine/[LysW]-ornithine hydrolase, gene lysK (APE_1467.1), UniProt Q9YBY3, EC 3.5.1.130, 3.5.1.132
  [amino-group carrier protein]-C-terminal-gamma-(L-lysyl)-L-glutamate + H2O = [amino-group carrier protein]-C-terminal-L-glutamate + L-lysine [RHEA:48684]
  [amino-group carrier protein]-C-terminal-gamma-(L-ornithyl)-L-glutamate + H2O = [amino-group carrier protein]-C-terminal-L-glutamate + L-ornithine [RHEA:52676]
  Cofactors: Zn(2+), Co(2+)
  Location: Cytoplasm
  Function: Catalyzes the release of L-lysine from [LysW]-gamma-L-lysine and the release of L-ornithine from [LysW]-L-ornithine.
  Evidence for the pathway: by sequence model

Pathway: L-lysine biosynthesis via AAA pathway (amino-acid biosynthesis) in Aeropyrum pernix (strain ATCC 700893 / DSM 11879 / JCM 9820 / NBRC 100138 / K1).
